Regulon: MleR regulon
Organism: Lactobacillus casei ATCC 334
Source: RegPrecise 3
Regulator type: Transcription factor
Regulation mode: activator
Size: 3 genes in 2 operons
Method: comparative genomics reconstruction; positions are relative to the first gene's start codon
Biological process: Malate utilization
Effector: L-malate
Regulator family: LysR
Regulator locus tag: LSEI_0739
Regulog: MleR - Lactobacillaceae

Regulated operons:
- mleS-mleP. Site: TATAAAAATATTTTATC at -389 (score 5.7). Genes: mleS (LSEI_0740): Malolactic enzyme; mleP (LSEI_0741): L-malate permease.
- mleR. Site: GATAAAATATTTTTATA at -76 (score 5.7). Genes: mleR (LSEI_0739): Malate utilization transcrtional regulator MleR, LysR family.
